Clec9a: innate immunity interactions
Curated in InnateDB. Organism: Mus musculus.

- Clec9a interacts with Irf8 (physical association; Clec9a dna). chromatin immunoprecipitation array, macrophage, ascites, PMID 21731497